SynGO synapse annotation of Gabrb2
GO-CAM causal activity model. Organism: Mus musculus.
Rationale: Background: GABA-ergic transmission between cerebellar interneuron and Purkinje cell (PC) is examined. This synapse is plastic and increases in strength after presynaptic stimulation, critically relies on an increase in number of postsynaptic GABAA receptors containing the β2-subunit. Fig.5: "β2-subunit dependence of RP" - "The mIPSC amplitude distributions revealed a significant reduction in the large-amplitude IPSCs in β2-/- slices..." - "We therefore conclude that BC-PC synapses contain a single population of GABAA receptors that include the β2-subunit". Experimental description: "Parasagittal cerebellar slices (250 μm) were cut from P11-20 male and female C57BL/6J and 129/SvEv mice in artificial ..."
Gene products: Gabrb2

Annotated activities:
1. transmitter-gated monoatomic ion channel activity involved in regulation of postsynaptic membrane potential, enabled by Gabrb2 [PMID 26179122]
   occurs in: GABA-ergic synapse (part of cerebellum) [PMID 26179122]